# Ubiquitin-conjugating enzyme E2Q-like protein 1 (gene UBE2QL1, UniProt A1L167, HMDBP11986, locus 5p15.31)

Organism: Homo sapiens
EC: 2.3.2.23
Specific function: Catalyzes the covalent attachment of ubiquitin to other proteins (Potential).

## Reactions
Adenosine triphosphate + ubiquitin + protein lysine = Adenosine monophosphate + Pyrophosphate + protein N-ubiquityllysine (experimental data)

## Associated metabolites
Adenosine triphosphate; Adenosine monophosphate; Pyrophosphate

## Pathways
protein ubiquitination; Ubiquitin mediated proteolysis (map04120)

## Gene Ontology
Molecular function: ATP binding; ubiquitin-protein ligase activity